VAMP5: pathway-derived functional interactions
Reactome functional interaction network. Organism: Homo sapiens.

VAMP5 is acted on by [expression control] EP300, FOXA1, FOXA2, HNF4A, HNF4G, SPI1.